# ARID3A (AT-rich interaction domain 3A)

Organism: Homo sapiens
Source: PhosphoSitePlus regulatory sites

Modified sites with a known effect (1):
- K398 sumoylation: ITPAPKIkKEEDSAI | function: molecular association, regulation | process: transcription, induced | protein binding: E2F1 (disrupted) | PMID 19436740

Protein type: Transcription factor
UniProt: Q99856
